Organism: Halalkalibacterium halodurans (strain ATCC BAA-125 / DSM 18197 / FERM 7344 / JCM 9153 / C-125) (Bacillus halodurans)

Sub-pathway: L-glutamate 5-semialdehyde from L-glutamate
Step 1 of 2: Glutamate 5-kinase, gene proB (BH1505), UniProt Q9KCR4, EC 2.7.2.11
  L-glutamate + ATP = L-glutamyl 5-phosphate + ADP [RHEA:14877]
  Location: Cytoplasm
  Evidence for the pathway: by sequence model
Step 2 of 2: Gamma-glutamyl phosphate reductase, gene proA (BH1504), UniProt Q9KCR5, EC 1.2.1.41
  L-glutamate 5-semialdehyde + phosphate + NADP(+) = L-glutamyl 5-phosphate + NADPH + H(+) [RHEA:19541]
  Location: Cytoplasm
  Function: Catalyzes the NADPH-dependent reduction of L-glutamate 5-phosphate into L-glutamate 5-semialdehyde and phosphate. The product spontaneously undergoes cyclization to form 1-pyrroline-5-carboxylate.
  Evidence for the pathway: by sequence model

Sub-pathway: L-glutamate 5-semialdehyde from L-ornithine
Step 1 of 1: Ornithine aminotransferase, gene rocD (BH3943), UniProt Q9K5Z2, EC 2.6.1.13
  a 2-oxocarboxylate + L-ornithine = L-glutamate 5-semialdehyde + an L-alpha-amino acid [RHEA:13877]
  Cofactors: pyridoxal 5'-phosphate
  Location: Cytoplasm
  Evidence for the pathway: by sequence model

Pathway: L-proline biosynthesis (amino-acid biosynthesis) in Halalkalibacterium halodurans (strain ATCC BAA-125 / DSM 18197 / FERM 7344 / JCM 9153 / C-125) (Bacillus halodurans).
